Organism: Rhizopus niveus

Sub-pathway: L-leucine from 3-methyl-2-oxobutanoate
Step 2 of 4: 3-isopropylmalate dehydratase, gene LEU1, UniProt P55811, EC 4.2.1.33
  (2R,3S)-3-isopropylmalate = (2S)-2-isopropylmalate [RHEA:32287]
  Cofactors: [4Fe-4S] cluster
  Function: Catalyzes the isomerization between 2-isopropylmalate and 3-isopropylmalate, via the formation of 2-isopropylmaleate.

Pathway: L-leucine biosynthesis (amino-acid biosynthesis) in Rhizopus niveus.
